# 9,12,13-TriHOME
KEGG compound C14833
Also called: 9(S),12(S),13(S)-Trihydroxy-10(E)-octadecenoic acid; (10E)-(9S,12S,13S)-9,12,13-Trihydroxyoctadec-10-enoic acid

Properties:
* Formula: C18H34O5
* Exact mass: 330.2406
* Mol weight: 330.46

Pathways:
* Linoleic acid metabolism (map00591)

Classification:
* Lipids > FA  Fatty acyls > FA02 Octadecanoids > FA0200 Other Octadecanoids

Cross-references:
* PubChem: 17395831
* LIPIDMAPS: LMFA02000014
* NIKKAJI: J408.840I
